N-(2-(dimethylamino)ethyl)-2-aminothiazonaphthalimide
Homo sapiens, Comparative Toxicogenomics Database, MeSH C556398

N-(2-(dimethylamino)ethyl)-2-aminothiazonaphthalimide results in increased expression of protein:
- BAX, CDKN1A, TP53 (PMID 21821060)

N-(2-(dimethylamino)ethyl)-2-aminothiazonaphthalimide results in decreased expression of mRNA:
- BCL2 (PMID 21821060)

N-(2-(dimethylamino)ethyl)-2-aminothiazonaphthalimide results in decreased expression of protein:
- BCL2 (PMID 21821060)

Interactions in context:
- N-(2-(dimethylamino)ethyl)-2-aminothiazonaphthalimide promotes the reaction [TP53 protein binds to BCL2 promoter] (PMID 21821060)
- TP53 mutant form inhibits the reaction [N-(2-(dimethylamino)ethyl)-2-aminothiazonaphthalimide results in decreased expression of BCL2 protein] (PMID 21821060)
- TP53 mutant form inhibits the reaction [N-(2-(dimethylamino)ethyl)-2-aminothiazonaphthalimide results in increased expression of CDKN1A protein] (PMID 21821060)
